Insulin icodec (genetical recombination) and semaglutide (genetical recombination)
KEGG drug D13245
Also called: Kyinsu (TN)

## Properties
  Component: Insulin icodec, Semaglutide

## Efficacy
  Antidiabetic

## Targets
  INSR (CD220)
  GLP1R

## Pathways of the targets
  Insulin signaling pathway (hsa04910)
  Insulin secretion (hsa04911)
  Type II diabetes mellitus (hsa04930)
  Insulin resistance (hsa04931)

## Classification
  Anatomical Therapeutic Chemical (ATC) classification > A ALIMENTARY TRACT AND METABOLISM > A10 DRUGS USED IN DIABETES > A10A INSULINS AND ANALOGUES > A10AE Insulins and analogues for injection, long-acting > A10AE57 Insulin icodec and semaglutide
  Therapeutic category of drugs in Japan > 3  Agents affecting metabolism > 39  Other agents affecting metabolism > 396  Antidiabetic agents > 3969  Others
  Target-based classification of drugs > G Protein-coupled receptors > Secretin receptor family > Glucagon > GLP1R
  Target-based classification of drugs > Protein kinases > Receptor tyrosine kinases (RTK) > INSR family > INSR (CD220)
  New drug approvals in Europe [br08329.html] > European public assessment reports (EPAR) authorised medicine
  New drug approvals in Japan [br08318.html] > Drugs with new active ingredients
  New drug approvals in the USA, Europe and Japan [br08328.html] > Approval dates by FDA, EMA and PMDA

## Comment
  Therapeutic category: 3969
  ATC code: A10AE57
  Product: D13245<JP>

## Cross-references
  PubChem: 523641863
